Relations of Homo sapiens SNORD59B in Comparative Toxicogenomics Database, through Pathway Commons

SNORD59B is affected by 17beta-estradiol [PMID 26248216]; Glyphosate [PMID 28711546]; Lactic Acid [PMID 30851411]; bisphenol A [PMID 26248216]; cadmium atom [PMID 24376830]; versicolorin A [PMID 32106047].